BTN3A1: innate immunity interactions
Curated in InnateDB. Organism: Homo sapiens.

- BTN3A1 interacts with POLR2F (transcriptional regulation; BTN3A1 dna). chromatin immunoprecipitation assay, lymphocyte, Burkitt lymphoma cell line, PMID 23994473
- BTN3A1 interacts with TRGV9 (physical association). surface plasmon resonance array, PMID 23872678